Possible Homo sapiens genes, matched automatically to the figure's text: FGFR1, AQP4, FGF2, VEGFA, PECAM1, CDH5, GDNF, PDGFRB, PDGFB

Caption: Cellular and molecular components involved in blood–brain barrier (BBB) integrity. The BBB is a dynamic structure composed of endothelial cells (red), pericytes (orange), and astrocytic endfeet (green) that modulate brain homeostasis. Endothelial cells are connected by tight junctions (Claudins 3/5, Occludin, ZO‐1/2/3) and adherens junctions (VE‐cadherin), while also expressing PECAM1 and connexin‐43 (Cx43), which contribute to barrier selectivity and leukocyte trafficking. Astrocytes modulate barrier function through their perivascular endfeet, which are enriched in aquaporin‐4 (Aqp4), a water channel involved in fluid regulation; Kir4.1, a potassium channel important for ion homeostasis; and Cx30/Cx43, which facilitates intercellular communication. They also secrete trophic factors such as glial cell‐derived neurotrophic factor (GDNF) and fibroblast growth factor 2 (FGF2), which enhance endothelial stability. Pericytes regulate endothelial signaling, vascular permeability, and capillary diameter via PDGFB/PDGFRB signaling, and are characterized by markers including NG2, CD13, and Desmin. Disruption of these molecular pathways can compromise BBB integrity, contributing to the development of psychiatric disorders, such as depression, bipolar disorder, and generalized anxiety disorder
Paper: Across Barriers: Blood–Brain and Gut Barrier Signaling in Psychiatric Disorders. Luisa Bandeira Binder, et al. J Neurochem. 2025 Nov 21;169(11). PMC12636271, F1
Pathway figure: Cellular and molecular components involved in blood–brain barrier (BBB) integrity
